Relations of Homo sapiens LINC02653 in Comparative Toxicogenomics Database, through Pathway Commons

LINC02653 is affected by benzo[e]pyrene [PMID 30157460]; methapyrilene [PMID 30157460].